Text mining of the figure suggests these Homo sapiens genes: BDNF, BDNF-AS, NTRK2, AKT1, AKT2, AKT3, PIK3CA, PIK3CB, PIK3CD, PIK3CG, PIK3R3, PIK3R4, PIK3R5, PIK3R6, PIK3R1, PIK3R2, GSK3B, CASP1, CASP2, CASP4, CASP5, CASP6, CASP8, CASP9, CASP10, CASP12, CASP14, CASP3, CASP7, CREB1, CREB3, CREB5, CREB3L1, CREB3L2, CREB3L3, CREB3L4, CREM, ATF1, ATF2

Caption: . Schematic diagram of signaling events in enriched environment mediated neuroprotection during hypobaric hypoxia.
Paper: Enriched Environment Prevents Hypobaric Hypoxia Induced Memory Impairment and Neurodegeneration: Role of BDNF/PI3K/GSK3β Pathway Coupled with CREB Activation. Vishal Jain, et al. PLoS One. 2013;8(5):e62235. PMC3660501, F6
Pathway figure: Enriched Environment Prevents Hypobaric Hypoxia Induced Memory Impairment and Neurodegeneration: Role of BDNF/PI3K/GSK3B Pathway Coupled with CREB Activation
